Teichoic acid
KEGG compound C06707

[Pathways]
ABC transporters (map02010)

[Cross-references]
CAS: 9041-38-7
PubChem: 8932
